UDP-D-glucuronate + G00160 <=> UDP + G00180
KEGG reaction R05933

[Equation]
UDP-D-glucuronate + G00160 <=> UDP + G00180

[Enzymes]
* N-acetylgalactosaminyl-proteoglycan 3-beta-glucuronosyltransferase (EC 2.4.1.226)

[Orthologs]
* chondroitin polymerizing factor (CHPF, K00747): human CHPF
* chondroitin polymerizing factor 2 (CHPF2, K03419): human CHPF2
* chondroitin sulfate synthase (CHSY, K13499): human CHSY1, CHSY3
* chondroitin synthase (fcbD, K13500)
